MNXR195053: 3,5,7-trioxododecanoyl-CoA synthase

Reaction: butanoyl-CoA + 2 malonyl-CoA = Butyryl triketide pyrone + 2 CO2 + 3 CoA
Not balanced or not checked.
Compounds:
- butanoyl-CoA (MNXM1104300; chebi:57371), C25H38N7O17P3S, charge -4, SMILES CCCC(=O)SCCNC(=O)CCNC(=O)[C@H](O)C(C)(C)COP(=O)([O-])OP(=O)([O-])OC[C@H]1O[C@@H](N2C=NC3=C2N=CN=C3N)[C@H](O)[C@@H]1OP(=O)([O-])[O-]
- malonyl-CoA (MNXM1106093; chebi:57384), C24H33N7O19P3S, charge -5, SMILES CC(C)(COP(=O)([O-])OP(=O)([O-])OC[C@H]1O[C@@H](N2C=NC3=C2N=CN=C3N)[C@H](O)[C@@H]1OP(=O)([O-])[O-])[C@@H](O)C(=O)NCCC(=O)NCCSC(=O)CC(=O)[O-]
- Butyryl triketide pyrone (MNXM1137368; sabiorkM:31804)
- CO2 (MNXM13; chebi:16526), CO2, charge 0, SMILES O=C=O
- CoA (MNXM727276; chebi:57287), C21H32N7O16P3S, charge -4, SMILES CC(C)(COP(=O)([O-])OP(=O)([O-])OC[C@H]1O[C@@H](N2C=NC3=C2N=CN=C3N)[C@H](O)[C@@H]1OP(=O)([O-])[O-])[C@@H](O)C(=O)NCCC(=O)NCCS
EC numbers: 2.3.1.206 (3,5,7-trioxododecanoyl-CoA synthase)

The same reaction in each source database:
- SABIO-RK 15648: 2 Malonyl-CoA + Butanoyl-CoA = 3 Coenzyme A + 2 CO2 + Butyryl triketide pyrone
